PPEF1 (Homo sapiens): relations recorded in Comparative Toxicogenomics Database
Gene-to-gene relations here were derived automatically, often by joining two papers through a shared chemical. They need not mean that one gene acts on the other.

PPEF1 has its state changed by CXCL8 [PMID 25435355, 28238931]; HSPA1A [PMID 25435355, 31730894].
PPEF1 is affected by Licochalcone B [PMID 33647349]; N(alpha)-methyl-L-tryptophan [PMID 31054353]; benzo[a]pyrene [PMID 25435355, 27901495]; bisphenol A [PMID 31601247]; carbamazepine [PMID 25979313]; entinostat [PMID 27188386]; ethylparaben [PMID 37690743]; permethrin [PMID 37047231]; propanal [PMID 26079696]; thapsigargin [PMID 22378314, 29453283]; tunicamycin [PMID 22378314].